# Tryptophan synthase beta chain (gene TRPB, UniProt A7H523, HMDBP13088)

Organism: Campylobacter jejuni subsp. doylei 269.97
EC: 4.2.1.20
Specific function: The beta subunit is responsible for the synthesis of L-tryptophan from indole and L-serine.
Domains: PALP (PF00291)

## Pathways
Biosynthesis of amino acids (map01230); Biosynthesis of secondary metabolites (map01110); Glycine, serine and threonine metabolism (map00260); L-tryptophan biosynthesis; Phenylalanine, tyrosine and tryptophan biosynthesis (map00400)

## Gene Ontology
Molecular function: tryptophan synthase activity